Sulfur Metabolism in Sinorhizobium meliloti 1021
Subsystem of OptFlux repository model iHZ565, a genome-scale metabolic model of Sinorhizobium meliloti 1021. It holds 8 reactions and 14 genes.

- ATP + H+ + Sulfate => Adenosine 5'-phosphosulfate + Diphosphate in the cytosol. sulfate adenylyltransferase (EC 2.7.7.4), encoded by ((SM_b21224) and (SM_b21223)) or ((SMa0855) and (SMa0857)) or ((SMc00090) and (SMc00091)).
- Adenosine 5'-phosphosulfate + 2 Reduced glutathione => AMP + Oxidized glutathione + 2 H+ + Sulfite in the cytosol. adenylyl-sulfate kinase (EC 2.7.1.25), encoded by (SM_b21224) or (SMa0857).
- 5 H+ + 3 Nicotinamide adenine dinucleotide phosphate - reduced + Sulfite => 3 H2O + Hydrogen sulfide + 3 Nicotinamide adenine dinucleotide phosphate in the cytosol. sulfite reductase (NADPH2) (EC 1.8.2.1), encoded by SMc02124.
- O-Acetyl-L-serine + Hydrogen sulfide => Acetate + L-Cysteine + H+ in the cytosol. APS-reductase (EC 2.5.1.47), encoded by (SMc00421) or (SMc01174).
- O-Acetyl-L-homoserine + Hydrogen sulfide <=> Acetate + H+ + L-Homocysteine in the cytosol. O-Acetyl-L-homoserine acetate-lyase (adding methanethiol) (EC 2.5.1.48), encoded by (SMc02595) or (SMc01809).
- L-Cysteine + [NifS]-SH => L-Alanine + [NifS]-SH2+ + s2- in the cytosol. sulphur atom for Fe–S cluster biogenesis (EC 2.8.1.7), encoded by SMc00529.
- 4 Fe2+ [cytosol] + 4 s2- [cytosol] => [4fe-4s] [4fe-4s]. Iron-sulfur cluster assembly, encoded by SMc01006.
- Acetyl-CoA + L-Serine => O-Acetyl-L-serine + Coenzyme A in the cytosol. serine O-acetyltransferase, irreversible (EC 2.3.1.30), encoded by SMc02113.